Ano5 (MGI:MGI:3576659)
GO-CAM causal activity model. Organism: Mus musculus.

Annotated activities:
- Ano5 has not intracellularly calcium-gated chloride channel activity; occurs in fetal thymocyte [direct assay: PMID 23532839]
- Ano5 has not intracellularly calcium-gated chloride channel activity; occurs in experimentally modified cell in vitro [direct assay: PMID 23532839]
- Ano5 has not phospholipid scramblase activity; occurs in experimentally modified cell in vitro [direct assay: PMID 23532839]
- Ano5 has not phospholipid scramblase activity; occurs in fetal thymocyte [direct assay: PMID 23532839]
Other statements:
- Ano5 (located in vesicle (part of myoblast)) [direct assay: PMID 17418107]